Candidate Homo sapiens genes, from OCR of the figure and alias matching: DDIT3, NFE2L2, GADD45A, SOD1, PRDX1, CAT, GPX1, GPX4, SOD2, HSP90AA1, HSPA1A, HSPD1, MORF4L2

Caption: (a) Response to oxidative stress pathway controlled by KEAP1/NFE2L2 interactions and antioxidant response elements triggered by NFE2L2 (figure adapted from [, ]); (b) response to a broader cellular stress caused by oxidative stress (figure adapted from [, ]).
Paper: Oxidative Stress Alters the Profile of Transcription Factors Related to Early Development on In Vitro Produced Embryos. Roberta Ferreira Leite, et al. Oxid Med Cell Longev. 2017;2017:1502489. PMC5676474, F7
Pathway figure: Oxidative Stress Alters the Profile of Transcription Factors Related to Early Development on In Vitro Produced Embryos.
